MNXR156315: Uptake of 1-OH-midazolam-glucuronide into hepatocytes

Reaction: 1'-OH-midazolam-glucuronide [side 1] = 1'-OH-midazolam-glucuronide [side 2]
Mass and charge balanced. Transport between compartments.
Compounds:
- 1'-OH-midazolam-glucuronide (MNXM744407; biggM:1hmdgluc), C24H21ClFN3O7, charge 0, SMILES O=C(O)C1OC(OCC2=NC=C3CN=C(C4=CC=CC=C4F)C4=CC(Cl)=CC=C4N32)C(O)C(O)C1O

The same reaction in each source database:
- BiGG 1HMDGLUCitr: 1'-OH-midazolam-glucuronide [cytosol] = 1'-OH-midazolam-glucuronide [endoplasmic reticulum]
- BiGG 1HMDZGLUChc (Uptake of 1-OH-midazolam-glucuronide into hepatocytes): 1'-OH-midazolam-glucuronide [cytosol] = 1'-OH-midazolam-glucuronide [extracellular]
- BiGG EX_1hmdgluc_e (Exchange reaction for 1-OH-midazolam-glucuronide in portal blood): 1'-OH-midazolam-glucuronide [model boundary] = 1'-OH-midazolam-glucuronide [extracellular]
- VMH 1HMDGLUCitr: 1-OH-midazolam-glucuronide [endoplasmic reticulum] => 1-OH-midazolam-glucuronide [cytosol]
- VMH 1HMDGLUCt: 1-OH-midazolam-glucuronide [extracellular] => 1-OH-midazolam-glucuronide [cytosol]
- VMH 1HMDGLUCtex: 1-OH-midazolam-glucuronide [extracellular] => 1-OH-midazolam-glucuronide [periplasm]
- VMH 1HMDZGLUChc: 1-OH-midazolam-glucuronide [extracellular] => 1-OH-midazolam-glucuronide [cytosol]
